EPH receptor B1
Class: catalytic receptor
Family: Type XIII RTKs: Ephrin receptor family
Genes: human EPHB1; mouse Ephb1; rat Ephb1

Ligands:
- compound 20 [PMID: 23489211] (inhibitor, inhibition; pIC50 5.4; rat; PMID 23489211)
- compound 66 [PMID: 19788238] (inhibitor, inhibition; pIC50 9.0; human; PMID 19788238)